Cartoon representation of DGK signaling in cancer
Subcellular Localization Relevance and Cancer-Associated Mechanisms of Diacylglycerol Kinases. Antonietta Fazio, et al. Int J Mol Sci. 2020 Aug;21(15):5297. PMC7432101, F1

Cartoon representation of DGK signaling in cancer. Upon their activation, DGKs phosphorylate DAG to form PA, which results in a series of signaling events resulting from the alterations in the signaling of several molecular targets. Several studies reported that DGKs regulate cancer cell survival and proliferation via MAPK and Akt/mTOR pathways. In addition, DGKs regulate migration via the Ras/RAF/MEK/ERK pathway and the Rho GTPase family members. On the other hand, DAG activates several critical proteins including both conventional and novel PKCs, mammalian Unc-13, chimaerins which activate Rac GTPase, and RasGRPs, which are involved in cell proliferation and migration.

Candidate Homo sapiens genes, from OCR of the figure and alias matching: MTOR, CCND1, HIF1A, RHO, SRC, MYC
Candidate Mus musculus genes, from OCR of the figure and alias matching: Mtor, Ccnd1, Hif1a, Rho, Src, Myc
